2 reactions in ModelSEED biochemistry, ordered through shared intermediates.

1. R425-RXN.c (rxn20724): Arsonoacetate + Donor-H2 <=> Acetate + Arsenite + Acceptor
2. arsenate:(acceptor) oxidoreductase (rxn17217): H2O + Arsenite + Acceptor <=> H+ + Arsenate + Donor-H2. EC 1.20.99.1

Name of this MetaCyc pathway: arsonoacetate degradation
Classes: Degradation/Utilization/Assimilation-Other; Degradation/Utilization/Assimilation
Contains: arsenate reduction (respiratory)